Candidate Homo sapiens genes, from OCR of the figure and alias matching: RPL11, RPL13, RPL13A, RPL17, RPL19, RPLP2
Candidate Mus musculus genes, from OCR of the figure and alias matching: Rpl11, Rpl13, Rpl13a, Rpl17, Rpl19, Ad, Rplp2

Caption: a Boxplots depicting the distribution of expression for different ribosomal protein L isoform coding genes (RPLs) with FDR ≤ 0.05 in AD and control samples. b fGSEA derived enrichment plots for the KEGG- Axon Guidance, Oxidative phosphorylation and Ribosome pathway. The normalized enrichment score (NES) and nominal enrichment p-value are shown in the plot inset. c Pathway enrichment using KEGG showing pathways that are significantly regulated between AD and control samples (FDR ≤ 0.05). The length of the bars indicated the magnitude of pathway enrichment whereas the color of the bar is proportional to the evidence for statistically significant difference (darker shade indicating greater statistical significance); d GO enrichment analysis of significant (Padj ≤ 0.05) DEGs; e Network visualization showing the relationship between the differentially expressed genes and their associated pathways using SRplot
Paper: Unveiling ribosomal dysfunction and impaired signaling pathways in the cortical region of 5xFAD mice. Kirti Agrawal, et al. Acta Neuropathol Commun. 2026;14(NA). PMC13032391, F4
Pathway figure: Boxplots depicting the distribution of expression for different ribosomal protein L isoform coding genes (RPLs) with FDR ≤ 0
